cytochrome-c peroxidase
Rhea reaction RHEA:16581

Enzyme classification: EC 1.11.1.5, cytochrome-c peroxidase
Equation: 2 Fe(II)-[cytochrome c] + H2O2 + 2 H(+) = 2 Fe(III)-[cytochrome c] + 2 H2O
Left side:
- 2 x Fe(II)-[cytochrome c]: GENERIC:10350; reactive part Fe(2+) (CHEBI:29033)
- 2 x H(+) [hydron]: CHEBI:15378; formula H, charge 1; SMILES [H+]
- H2O2 [hydrogen peroxide]: CHEBI:16240; formula H2O2, charge 0; SMILES OO
Right side:
- 2 x Fe(III)-[cytochrome c]: GENERIC:14399; reactive part Fe(3+) (CHEBI:29034)
- 2 x H2O [water]: CHEBI:15377; formula H2O, charge 0; SMILES O
Reaction SMILES (left to right): [Fe+2].[Fe+2].[H]OO[H].[H+].[H+]>>[Fe+3].[Fe+3].[H]O[H].[H]O[H]
Status: approved, chemically balanced.
Gene Ontology function: GO:0004130 cytochrome-c peroxidase activity
Cross-references: MetaCyc CYTOCHROME-C-PEROXIDASE-RXN; KEGG R00017

Enzymes curated in Swiss-Prot (22 proteins, 19 organisms):
- Saccharomyces cerevisiae (strain ATCC 204508 / S288c) (Baker's yeast): CCP1, Cytochrome c peroxidase, mitochondrial (P00431; experimental; PMID:2851317)
- Aspergillus fumigatus (strain ATCC MYA-4609 / CBS 101355 / FGSC A1100 / Af293) (Neosartorya fumigata): ccp1, Cytochrome c peroxidase, mitochondrial (Q4WPF8; by similarity)
- Aspergillus nidulans (strain FGSC A4 / ATCC 38163 / CBS 112.46 / NRRL 194 / M139) (Emericella nidulans): ccp1, Cytochrome c peroxidase, mitochondrial (P0C0V3; by similarity)
- Candida albicans (strain SC5314 / ATCC MYA-2876) (Yeast): CCP1, Cytochrome c peroxidase, mitochondrial (Q5AEN1; by similarity)
- Candida glabrata (strain ATCC 2001 / BCRC 20586 / JCM 3761 / NBRC 0622 / NRRL Y-65 / CBS 138) (Yeast) (Nakaseomyces glabratus): CAGL0K08184g, Cytochrome c peroxidase, mitochondrial (Q6FMG7; by similarity)
- Cryptococcus deneoformans (strain B-3501A) (Cryptococcus neoformans var. neoformans serotype D): CCP1, Cytochrome c peroxidase, mitochondrial (P0CP55; by similarity)
- Cryptococcus deneoformans (strain JEC21 / ATCC MYA-565) (Cryptococcus neoformans var. neoformans serotype D): CCP1, Cytochrome c peroxidase, mitochondrial (P0CP54; by similarity)
- Cryptococcus neoformans (strain H99 / ATCC 208821 / CBS 10515 / FGSC 9487) (Cryptococcus neoformans var. grubii serotype A): CCP1, Cytochrome c peroxidase, mitochondrial (Q6URB0; by similarity)
- Debaryomyces hansenii (strain ATCC 36239 / CBS 767 / BCRC 21394 / JCM 1990 / NBRC 0083 / IGC 2968) (Yeast) (Torulaspora hansenii): CCP1, Cytochrome c peroxidase, mitochondrial (Q6BKY9; by similarity)
- Denitromonas iodatirespirans: idrP1, Cytochrome-c peroxidase IdrP1 (P0DV68; curator inference; PMID:34215855); idrP2, Cytochrome-c peroxidase IdrP2 (P0DV69; curator inference; PMID:34215855)
- Gibberella zeae (strain ATCC MYA-4620 / CBS 123657 / FGSC 9075 / NRRL 31084 / PH-1) (Wheat head blight fungus) (Fusarium graminearum): CCP1, Cytochrome c peroxidase, mitochondrial (Q4ING3; by similarity)
- Kluyveromyces lactis (strain ATCC 8585 / CBS 2359 / DSM 70799 / NBRC 1267 / NRRL Y-1140 / WM37) (Yeast) (Candida sphaerica): CCP1, Cytochrome c peroxidase, mitochondrial (Q6CW24; by similarity)
- Mycosarcoma maydis (Corn smut fungus) (Ustilago maydis): CCP1, Cytochrome c peroxidase, mitochondrial (Q4PBY6; by similarity)
- Neurospora crassa (strain ATCC 24698 / 74-OR23-1A / CBS 708.71 / DSM 1257 / FGSC 987): ccp-1, Cytochrome c peroxidase, mitochondrial (Q7SDV9; by similarity)
- Nitrosomonas europaea (strain ATCC 19718 / CIP 103999 / KCTC 2705 / NBRC 14298): ccp, Cytochrome c551 peroxidase (P55929)
- Pseudomonas aeruginosa (strain ATCC 15692 / DSM 22644 / CIP 104116 / JCM 14847 / LMG 12228 / 1C / PRS 101 / PAO1): ccpA, Cytochrome c551 peroxidase (P14532; curator inference; PMID:1657179)
- Pseudomonas sp. (strain SCT): idrP1, Cytochrome-c peroxidase IdrP1 (A0A391NGM7; curator inference; PMID:32190953); idrP2, Cytochrome-c peroxidase IdrP2 (A0A391NKV7; curator inference; PMID:32190953)
- Pyricularia oryzae (strain 70-15 / ATCC MYA-4617 / FGSC 8958) (Rice blast fungus) (Magnaporthe oryzae): CCP1, Cytochrome c peroxidase, mitochondrial (A4QVH4; by similarity)
- Yarrowia lipolytica (strain CLIB 122 / E 150) (Yeast) (Candida lipolytica): CCP1, Cytochrome c peroxidase, mitochondrial (Q6C0Z6; by similarity); YALI0D04268g, Putative cytochrome c peroxidase, mitochondrial (Q6CAB5; by similarity)

Literature: PMID:4318313, PMID:5487887
